heme degradation V

Organisms with evidence: Escherichia coli O157:H7
Source: MetaCyc
The source copy stores no step order; order and directions below are inferred from shared metabolites.

Reaction steps:
1. 2 S-adenosyl-L-methionine + protoheme + 2 reduced flavodoxin => anaerobilin + L-methionine + 5'-deoxyadenosine + S-adenosyl-L-homocysteine + Fe2+ + 2 oxidized flavodoxin (EC 2.1.1.342; RXN-18337)
   enzyme: anaerobilin synthase [Escherichia coli], encoded by chuW (Q8X5N6); cofactors: a [4Fe-4S] iron-sulfur cluster
2. anaerobilin + NADPH + H+ => β-anaerubin + NADP+ (EC 1.3.1.M12; RXN-18464)
   enzyme: anaerobilin β-reductase [Escherichia coli], encoded by chuY (Q8X5N4)
3. anaerobilin + NADPH + H+ => δ-anaerubin + NADP+ (EC 1.3.1.M12; RXN-18463)
   enzyme: anaerobilin δ-reductase [Escherichia coli], encoded by chuY (Q8X5N4)
   follows step 1

Genes (2): chuW, chuY

Identifier: PWY-7846
Pathway class: Heme Degradation
Expected taxonomic range: Bacteria
